# PDHA1
Type: protein
Organism: Homo sapiens
Identifier: P08559
Protein name: Pyruvate dehydrogenase E1 component subunit alpha, somatic form, mitochondrial

Curated causal relations that act on it:
PDP1 ([Pyruvate dehydrogenase [acetyl-transferring]]-phosphatase 1, mitochondrial) up-regulates the activity of PDHA1 by dephosphorylation at Ser300 (SMSDPGVsYRTREEI), Ser293 (TYRYHGHsMSDPGVS), Ser232 (NRYGMGTsVERAAAS).
  Evidence (PMID 7782287; in vitro): Sites 1, 2, and 3 were dephosphorylated either individually or in the presence of the other sites by the phospho-E1-phosphatase resulting in complete reactivation of the E1. The rates of dephosphorylation and reactivation were similar for sites 1, 2, and 3, indicating a random dephosphorylation mechanism
  Evidence (PMID 20208177; Homo sapiens): Pyruvate dehydrogenase phosphatase (PDP) is a mitochondrial serine phosphatase that activates phosphorylated pyruvate dehydrogenase complex by dephosphorylation

PDP2 ([Pyruvate dehydrogenase [acetyl-transferring]]-phosphatase 2, mitochondrial) up-regulates the activity of PDHA1 by dephosphorylation.
  Evidence (PMID 20208177; Homo sapiens): Pyruvate dehydrogenase phosphatase (PDP) is a mitochondrial serine phosphatase that activates phosphorylated pyruvate dehydrogenase complex by dephosphorylation

AMPK (complex: PRKAB2, PRKAG1, PRKAA2, PRKAA1, PRKAG3, PRKAG2, PRKAB1) up-regulates the activity of PDHA1 by phosphorylation at Ser295 (RYHGHSMsDPGVSYR), Ser314 (IQEVRSKsDPIMLLK).
  Evidence (PMID 33022274; in vitro): In vitro kinase assay revealed that PDHA could be readily phosphorylated by active AMPK complex in a dose-dependent manner (Figure 6C).
  Evidence (PMID 33022274; in vitro): AMPK localizes in the mitochondrial matrix and phosphorylates the catalytic alpha subunit of PDHc (PDHA) on two residues S295 and S314, which activates the enzymatic activity of PDHc and alleviates an inhibitory phosphorylation by PDHKs, respectively.

PRKAA1 (5'-AMP-activated protein kinase catalytic subunit alpha-1) up-regulates the activity of PDHA1 by phosphorylation at Ser295 (RYHGHSMsDPGVSYR), Ser314 (IQEVRSKsDPIMLLK).
  Evidence (PMID 33022274; in vitro): AMPKα phosphorylates PDHA subunit on Ser295 and Ser314 to activate PDH complex

PRKAA2 (5'-AMP-activated protein kinase catalytic subunit alpha-2) up-regulates the activity of PDHA1 by phosphorylation at Ser295 (RYHGHSMsDPGVSYR), Ser314 (IQEVRSKsDPIMLLK).
  Evidence (PMID 33022274; in vitro): AMPKα phosphorylates PDHA subunit on Ser295 and Ser314 to activate PDH complex

ACAT1 (Acetyl-CoA acetyltransferase, mitochondrial) down-regulates the activity of PDHA1 by acetylation.
  Evidence (PMID 34289383): We previously reported that the mitochondrial fraction of FLT3 activates acetyl-CoA acetyltransferase ACAT1 in mitochondria via Y407 phosphorylation to acetylate and inhibit mitochondrial pyruvate dehydrogenase A (PDHA) and PDH phosphatase 1 (PDP1)

SIRT3 (NAD-dependent protein deacetylase sirtuin-3, mitochondrial) down-regulates the activity of PDHA1 by deacetylation at Lys321 (SDPIMLLkDRMVNSN).
  Evidence (PMID 25152236; Homo sapiens, HEK-293 cell): SIRT3 deacetylates and increases pyruvate dehydrogenase activity in cancer cells SIRT3 deacetylates PDHA1 lysine 321 (K321)

PDK1 ([Pyruvate dehydrogenase (acetyl-transferring)] kinase isozyme 1, mitochondrial) down-regulates PDHA1 by phosphorylation at Ser232 (NRYGMGTsVERAAAS).
  Evidence (PMID 7782287; in vitro): Sites 1, 2, and 3 in the E1 mutants were phosphorylated either individually or in the presence of the other sites by the dihydrolipoamide acetyltransferase-protein X-E1 kinase indicating a site-independent mechanism of phosphorylation.

PDK1 ([Pyruvate dehydrogenase (acetyl-transferring)] kinase isozyme 1, mitochondrial) down-regulates the activity of PDHA1 by phosphorylation at Ser300 (SMSDPGVsYRTREEI), Ser232 (NRYGMGTsVERAAAS), Ser293 (TYRYHGHsMSDPGVS).
  Evidence (PMID 11485553; in vitro): Here we report that the four isoenzymes of protein kinase responsible for the phosphorylation and inactivation of pyruvate dehydrogenase (pdk1, pdk2, pdk3 and pdk4) differ in their abilities to phosphorylate the enzyme. Pdk1 can phosphorylate all three sites (s232, s293, s300), whereas pdk2, pdk3 and pdk4 each phosphorylate only s232 and s293.

PDK2 ([Pyruvate dehydrogenase (acetyl-transferring)] kinase isozyme 2, mitochondrial) down-regulates PDHA1 by phosphorylation at Ser300 (SMSDPGVsYRTREEI), Ser293 (TYRYHGHsMSDPGVS), Ser232 (NRYGMGTsVERAAAS).
  Evidence (PMID 7782287; in vitro): Mammalian pyruvate dehydrogenase (?2_2) (e1) is regulated by phosphorylation-dephosphorylation, catalyzed by the e1-kinase and the phospho-e1-phosphatase.
  Evidence (PMID 7782287; in vitro): Sites 1, 2, and 3 in the E1 mutants were phosphorylated either individually or in the presence of the other sites by the dihydrolipoamide acetyltransferase-protein X-E1 kinase indicating a site-independent mechanism of phosphorylation.
  Evidence (PMID 17474719; Homo sapiens): Regulation of mammalian pdc activity is accomplished in large part by phosphorylation (resulting in inactivation) of the e1 component by a family of pyruvate dehydrogenase kinases (pdk 14 isozymes) and dephosphorylation (leading to activation) of phosphorylated e1 by a set of specific phosphatases (phosphopyruvate dehydrogenase phosphatase 12 isozymes) (1, 3-6). The subunit of the e1 component has three phosphorylation sites, named site 1 (ser-264), site 2 (ser-271), and site 3 (ser-203), and phosphorylation of any one of these three sites results in inactivation

PDK2 ([Pyruvate dehydrogenase (acetyl-transferring)] kinase isozyme 2, mitochondrial) down-regulates the activity of PDHA1 by phosphorylation at Ser293 (TYRYHGHsMSDPGVS), Ser232 (NRYGMGTsVERAAAS).
  Evidence (PMID 11485553; in vitro): Here we report that the four isoenzymes of protein kinase responsible for the phosphorylation and inactivation of pyruvate dehydrogenase (pdk1, pdk2, pdk3 and pdk4) differ in their abilities to phosphorylate the enzyme. Pdk1 can phosphorylate all three sites (s232, s293, s300), whereas pdk2, pdk3 and pdk4 each phosphorylate only s232 and s293.

PDK3 ([Pyruvate dehydrogenase (acetyl-transferring)] kinase isozyme 3, mitochondrial) down-regulates the activity of PDHA1 by phosphorylation at Ser300 (SMSDPGVsYRTREEI), Ser293 (TYRYHGHsMSDPGVS), Ser232 (NRYGMGTsVERAAAS).
  Evidence (PMID 11486000; in vitro): Activity of the mammalian pyruvate dehydrogenase complex is regulated by phosphorylation-dephosphorylation of the alpha subunit of the pyruvate dehydrogenase (e1) component. Phosphorylation is carried out by four pyruvate dehydrogenase kinase (pdk) isoenzymes.
  Evidence (PMID 11485553; in vitro): Here we report that the four isoenzymes of protein kinase responsible for the phosphorylation and inactivation of pyruvate dehydrogenase (pdk1, pdk2, pdk3 and pdk4) differ in their abilities to phosphorylate the enzyme. Pdk1 can phosphorylate all three sites (s232, s293, s300), whereas pdk2, pdk3 and pdk4 each phosphorylate only s232 and s293.

PDK4 ([Pyruvate dehydrogenase (acetyl-transferring)] kinase isozyme 4, mitochondrial) down-regulates PDHA1 by phosphorylation at Ser300 (SMSDPGVsYRTREEI), Ser293 (TYRYHGHsMSDPGVS).
  Evidence (PMID 17474719; Homo sapiens): In mammals, pdhc is tightly regulated by phosphorylation-dephosphorylation of three serine residues in the thiamin-dependent pyruvate dehydrogenase (e1) component. In vivo, inactivation of human pdhc correlates mostly with phosphorylation of serine 264, which is located at the entrance of the substrate channel leading to the active site of e1.
  Evidence (PMID 7782287; in vitro): Mammalian pyruvate dehydrogenase (?2_2) (e1) is regulated by phosphorylation-dephosphorylation, catalyzed by the e1-kinase and the phospho-e1-phosphatase.

PDK4 ([Pyruvate dehydrogenase (acetyl-transferring)] kinase isozyme 4, mitochondrial) down-regulates the activity of PDHA1 by phosphorylation at Ser293 (TYRYHGHsMSDPGVS), Ser232 (NRYGMGTsVERAAAS).
  Evidence (PMID 11485553; in vitro): Here we report that the four isoenzymes of protein kinase responsible for the phosphorylation and inactivation of pyruvate dehydrogenase (pdk1, pdk2, pdk3 and pdk4) differ in their abilities to phosphorylate the enzyme. Pdk1 can phosphorylate all three sites (s232, s293, s300), whereas pdk2, pdk3 and pdk4 each phosphorylate only s232 and s293.

SRC (Proto-oncogene tyrosine-protein kinase Src) down-regulates the activity of PDHA1 by phosphorylation at Tyr289 (MELQTYRyHGHSMSD).
  Evidence (PMID 26848621; Homo sapiens, HEK-293 cell): Src inactivated PDH through direct phosphorylation of tyrosine-289 of PDH E1α subunit (PDHA1).